Relations of Homo sapiens FMO1 in HumanCyc, through Pathway Commons
The pairs below are inferred automatically from reactions and complexes. Any citations are for those, not for the pair itself.

FMO1 catalyses a step that precedes the step catalysed by BAAT [PMID 32156684]; GTPBP3 [PMID 12011058, 12370316, 32156684]; MTO1 [PMID 12011058, 12370316, 32156684].